MNXR94842: 3 4 hydroxyphenyl lactate formation

Reaction: NADH + 3-(4-hydroxyphenyl)pyruvate + H(+) = NAD(+) + (2R)-2-hydroxy-3-(4-hydroxyphenyl)propanoate
Mass and charge balanced.
Compounds:
- NADH (MNXM10; chebi:57945), C21H27N7O14P2, charge -2, SMILES NC(=O)C1=CN([C@@H]2O[C@H](COP(=O)([O-])OP(=O)([O-])OC[C@H]3O[C@@H](N4C=NC5=C4N=CN=C5N)[C@H](O)[C@@H]3O)[C@@H](O)[C@H]2O)C=CC1
- 3-(4-hydroxyphenyl)pyruvate (MNXM153; chebi:36242), C9H7O4, charge -1, SMILES O=C([O-])C(=O)CC1=CC=C(O)C=C1
- H(+) (MNXM1; mnx:PROTON), H, charge 1, SMILES [H+]
- NAD(+) (MNXM8; chebi:57540), C21H26N7O14P2, charge -1, SMILES NC(=O)C1=CC=C[N+]([C@@H]2O[C@H](COP(=O)([O-])OP(=O)([O-])OC[C@H]3O[C@@H](N4C=NC5=C4N=CN=C5N)[C@H](O)[C@@H]3O)[C@@H](O)[C@H]2O)=C1
- (2R)-2-hydroxy-3-(4-hydroxyphenyl)propanoate (MNXM988; chebi:10980), C9H9O4, charge -1, SMILES O=C([O-])[C@H](O)CC1=CC=C(O)C=C1
EC numbers: 1.1.1.110 (aromatic 2-oxoacid reductase); 1.1.1.222 (Transferred entry: 1.1.1.110); 1.1.1.237 (hydroxyphenylpyruvate reductase); 1.1.1.37 ((S)-malate dehydrogenase (NAD(+), oxaloacetate-forming)); 1.1.1.96 (Transferred entry: 1.1.1.37)

The same reaction in each source database:
- BiGG 34HPLFM (3 4 hydroxyphenyl lactate formation): 3  4 Hydroxyphenyl lactate C9H9O4 + Nicotinamide adenine dinucleotide = 3-(4-Hydroxyphenyl)pyruvate + H+ + Nicotinamide adenine dinucleotide - reduced
- BiGG HMR_6782 ((R)-4-Hydroxyphenyllactate Dehydrogenase): Nicotinamide adenine dinucleotide + 3  4 Hydroxyphenyl lactate C9H9O4 = 3-(4-Hydroxyphenyl)pyruvate + H+ + Nicotinamide adenine dinucleotide - reduced
- KEGG R03337 ((R)-3-(4-hydroxyphenyl)lactate:NAD+ 2-oxidoreductase): (R)-3-(4-Hydroxyphenyl)lactate + NAD+ <=> 3-(4-Hydroxyphenyl)pyruvate + NADH + H+
- MetaCyc HYDROXYPHENYLPYRUVATE-REDUCTASE-RXN: (R)-3-(4-hydroxyphenyl)lactate + NAD+ <= 3-(4-hydroxyphenyl)pyruvate + NADH + H+
- Rhea 10780: (2R)-2-hydroxy-3-(4-hydroxyphenyl)propanoate + NAD(+) = 3-(4-hydroxyphenyl)pyruvate + NADH + H(+)
- SABIO-RK 3145: NAD+ + 3-(4-Hydroxyphenyl)lactate = NADH + H+ + 3-(4-Hydroxyphenyl)pyruvate
- ModelSEED rxn02392 (4-hydroxyphenyllactate:NAD+ oxidoreductase; 3-(4-hydroxyphenyl-)lactate formation; HPRP; R03336; hydroxyphenylpyruvate reductase): NAD + HPL = NADH + H+ + p-hydroxyphenylpyruvate
- ModelSEED rxn02393 ((R)-3-(4-hydroxyphenyl)lactate:NAD+ 2-oxidoreductase; (R)-3-(4-hydroxyphenyl)lactate:NAD(P)+ 2-oxidoreductase; (R)-4-hydroxyphenyllactate dehydrogenase; (R)-aromatic lactate dehydrogenase; D-hydrogenase, D-aryllactate; R03337): NAD + (R)-3-(4-Hydroxyphenyl)lactate = NADH + H+ + p-hydroxyphenylpyruvate
- ModelSEED rxn30328 (3-(4-hydroxyphenyl-)lactate formation; 34HPLFM; 4-hydroxyphenyllactate:NAD+ oxidoreductase; HPRP; hydroxyphenylpyruvate reductase): NADH + H+ + p-hydroxyphenylpyruvate = NAD + HPL
- VMH 34HPLFM: h + Nicotinamide adenine dinucleotide - reduced + 3-(4-hydroxyphenyl)pyruvate => Nicotinamide adenine dinucleotide + 3-(4-hydroxyphenyl)lactate
- VMH HMR_6782: h + Nicotinamide adenine dinucleotide - reduced + 3-(4-hydroxyphenyl)pyruvate => Nicotinamide adenine dinucleotide + 3-(4-hydroxyphenyl)lactate
- VMH HPPR: h + Nicotinamide adenine dinucleotide - reduced + 3-(4-hydroxyphenyl)pyruvate => Nicotinamide adenine dinucleotide + (R)-3-(4-Hydroxyphenyl)lactate
